17-alpha-Hydroxypregnenolone
Mus musculus, Comparative Toxicogenomics Database, MeSH D006907

Interactions in context:
- MAMLD1 affects the abundance of 17-alpha-Hydroxypregnenolone (PMID 21559465)
